Target: protein tyrosine phosphatase 4A3
Class: enzyme
Family: Dual specificity phosphatases
Genes: human PTP4A3; mouse Ptp4a3; rat Ptp4a3

Ligands:
1. JMS-053 (inhibitor, inhibition; pIC50 7.7; human; PMID 33766767)